Complex: HDAC7-RARA complex
Species: Homo sapiens
Database: CORUM
Description: Retinoids bind to six distinct nuclear receptors in mammals, altering the transcriptional activity of these transcription factors from repressors to activators of gene expression. The retinoic acid receptors (RARs) mediate the organismal and cellular effects of intracellular retinoic acids. In vascular endothelial cells, oscillatory shear stress induces associations of “repressors” HDAC-3/5/7 with RARA to inhibit the RARA-directed miR-10a signaling.
Synonyms: HDAC7-NR1B1 complex
Functions: regulation of DNA-templated transcription; cellular response to hormone stimulus; cellular response to retinoic acid; cellular response to oscillatory fluid shear stress
Cell line: vascular endothelial cells
Purification: coimmunoprecipitation
Reference: PMID 28167758

Subunits (2):
- HDAC7 (histone deacetylase 7): Histone deacetylase 7
- RARA (retinoic acid receptor alpha): Retinoic acid receptor alpha
